Caption: Streptomyces sp. AD-3-6-derived nybomycins 2–5 within the context of the biosynthetic pathway put forth by Luzhetskyy and colleagues (black) and pseudonocardians previously reported by Zhang et al. (red; *only relative stereochemistry assigned). Proposed biosynthetic revisions based on the current study are highlighted (blue). Compounds in brackets are putative intermediates, and dashed arrows represent putative transformations with possible enzyme catalysts noted where possible. Metabolite 3 reported herein was previously proposed by Luzhetskyy et al. as a biosynthetic intermediate, whereas metabolite 5 and pseudonocardians were previously reported by Zhang et al.
Paper: Structure Determination, Functional Characterization, and Biosynthetic Implications of Nybomycin Metabolites from a Mining Reclamation Site-Associated Streptomyces. Xiachang Wang, et al. J Nat Prod. ;82(12):3469-3476. PMC7084111, F4
Pathway figure: Streptomyces sp
